EC 3.1.21.6: CC-preferring endodeoxyribonuclease

Reaction catalysed:
- endonucleolytic cleavage to give 5'-phosphooligonucleotide end-products, with a preference for cleavage within the sequence CC
Other names: 5'-CC-3'-preferring endodeoxyribonuclease; Streptomyces glaucescens exocytoplasmic endodeoxyribonuclease; Streptomyces glaucescens exocytoplasmic endonuclease
Comments:
- Prefers CC sites in double-stranded circular and linear DNA.
- Greater affinity for double-stranded than single-stranded DNA.
- Produces nicks, generating double-stranded fragments with 5'- and/or 3'-protruding single-stranded tails.
Class: Hydrolases (EC 3.-.-.-) > Acting on ester bonds (EC 3.1.-.-) > Endodeoxyribonucleases producing 5'-phosphomonoesters (EC 3.1.21.-)
